MNXR130855: trypsin

Reaction: coumarin 120 + p-Toluenesulfonyl-Gly-Pro-Arg = p-Toluenesulfonyl-Gly-Pro-Arg-7-amino-4-methylcoumarin + H2O
Not balanced or not checked.
Compounds:
- coumarin 120 (MNXM16857; chebi:51771), C10H9NO2, charge 0, SMILES CC1=CC(=O)OC2=CC(N)=CC=C12
- p-Toluenesulfonyl-Gly-Pro-Arg (MNXM168815; sabiorkM:27096)
- p-Toluenesulfonyl-Gly-Pro-Arg-7-amino-4-methylcoumarin (MNXM168816; sabiorkM:27097)
- H2O (WATER; mnx:WATER), H2O, charge 0, SMILES [H]O[H]
EC numbers: 3.4.21.4 (trypsin)

The same reaction in each source database:
- SABIO-RK 11854: H2O + p-Toluenesulfonyl-Gly-Pro-Arg-7-amino-4-methylcoumarin = NH2Mec + p-Toluenesulfonyl-Gly-Pro-Arg
